MNXR200294: reaction in the MetaNetX namespace

Reaction: salicyl benzoate (MNXM1560015) + a reduced flavin (MNXM728238) + O2 (MNXM735438) = salicyl salicylate (MNXM1560017) + an oxidized flavin (MNXM729100) + H2O (WATER)
Not balanced or not checked.
Compounds:
- salicyl benzoate (MNXM1560015; metacycM:CPD-26326), C14H12O3, charge 0, SMILES O=C(OCC1=CC=CC=C1O)C1=CC=CC=C1
- a reduced flavin (MNXM728238; chebi:62787), C12H11N4O2*, charge 0, SMILES [*]N1C2=CC(C)=C(C)C=C2NC2=C1NC(=O)NC2=O
- O2 (MNXM735438; chebi:15379), O2, charge 0, SMILES O=O
- salicyl salicylate (MNXM1560017; metacycM:CPD-26330), C14H12O4, charge 0, SMILES O=C(OCC1=CC=CC=C1O)C1=C(O)C=CC=C1
- an oxidized flavin (MNXM729100; chebi:60531), C12H8N4O2*, charge -1, SMILES [*]N1C2=CC(C)=C(C)C=C2N=C2C(=O)[N-]C(=O)N=C21
- H2O (WATER; mnx:WATER), H2O, charge 0, SMILES [H]O[H]
EC numbers: 1.14.14

The same reaction in each source database:
- MetaCyc RXN-23792: salicyl benzoate + a reduced [NADPH-hemoprotein reductase] + dioxygen => salicyl salicylate + an oxidized [NADPH-hemoprotein reductase] + H2O
